Curated chemical-gene interactions, Comparative Toxicogenomics Database
Organism: Mus musculus

Effects on cell and tissue processes:
- [Doxorubicin affects fatty acid metabolic process] which results in decreased abundance of the compound, in Kidney (PMID 39922518)

Compound: hexadeca-4,7,10,13-tetraenoic acid (MeSH C562199)
